# Iobenguane I 131 (USP)
KEGG drug D03308
Also called: 3-Iodobenzylguanidine (131I) (JAN); 131I-m-Iodobenzylguanidine; Azedra (TN); PheoMIBG-I 131 (TN); Raiatt MIBG-I 131 (TN)

Properties:
* Formula: C8H10IN3
* Exact mass: 278.9936
* Mol weight: 275.09

Efficacy:
* Antineoplastic, Diagnostic aid, Radioactive agent

Classification:
* Anatomical Therapeutic Chemical (ATC) classification > V VARIOUS > V09 DIAGNOSTIC RADIOPHARMACEUTICALS > V09I TUMOUR DETECTION > V09IX Other diagnostic radiopharmaceuticals for tumour detection > V09IX02 Iobenguane (131I)
* Anatomical Therapeutic Chemical (ATC) classification > V VARIOUS > V10 THERAPEUTIC RADIOPHARMACEUTICALS > V10X OTHER THERAPEUTIC RADIOPHARMACEUTICALS > V10XA Iodine (131I) compounds > V10XA02 Iobenguane (131I)
* Therapeutic category of drugs in Japan > 4  Agents affecting cellular function > 42  Antineoplastics > 429  Miscellaneous > 4291  Other Antitumors
* New drug approvals in Japan [br08318.html] > Drugs with new active ingredients

Comment:
* Therapeutic category: 4291
* ATC code: V09IX02 V10XA02
* Chemical structure group: DG01194
* Product (DG01194): D03308<JP>

Cross-references:
* CAS: 77679-27-7
* PubChem: 17397459
* LigandBox: D03308
* NIKKAJI: J247.955I
